Turanose
KEGG glycan G03588
Also called: (Fru)1 (Glc)1

[Properties]
Mass: 342.3
Composition: (Fru)1 (Glc)1

[Cross-references]
CCSD
GlyTouCan: G59818MY
JCGGDB: JCGG-STR024963
